ZNF511: pathway-derived functional interactions
Reactome functional interaction network. Organism: Homo sapiens.

ZNF511 is acted on by [expression control] CTCF.